(Gal)3 (GlcNAc)5 (LFuc)1 (Man)3 (Neu5Ac)2 (Asn)1
KEGG glycan G10962

## Properties
  Mass: 2717.5 (Asn)
  Composition: (Gal)3 (GlcNAc)5 (LFuc)1 (Man)3 (Neu5Ac)2 (Asn)1

## Cross-references
  CCSD
  GlyTouCan: G91905FJ
  JCGGDB: JCGG-STR029335
